Organism: Corynebacterium efficiens (strain DSM 44549 / YS-314 / AJ 12310 / JCM 11189 / NBRC 100395)

Sub-pathway: L-leucine from 3-methyl-2-oxobutanoate
Step 1 of 4: 2-isopropylmalate synthase, gene leuA (CE0216), UniProt Q8FU05, EC 2.3.3.13
  3-methyl-2-oxobutanoate + acetyl-CoA + H2O = (2S)-2-isopropylmalate + CoA + H(+) [RHEA:21524]
  Cofactors: Mg(2+)
  Location: Cytoplasm
  Evidence for the pathway: by sequence model
Step 2 of 4: 3-isopropylmalate dehydratase large subunit, gene leuC (CE1427), UniProt Q8FPR3, EC 4.2.1.33
  (2R,3S)-3-isopropylmalate = (2S)-2-isopropylmalate [RHEA:32287]
  Cofactors: [4Fe-4S] cluster
  Function: Catalyzes the isomerization between 2-isopropylmalate and 3-isopropylmalate, via the formation of 2-isopropylmaleate.
  Evidence for the pathway: by sequence model
Step 2 of 4: 3-isopropylmalate dehydratase small subunit, gene leuD (CE1428), UniProt Q8FPR2, EC 4.2.1.33
  (2R,3S)-3-isopropylmalate = (2S)-2-isopropylmalate [RHEA:32287]
  Evidence for the pathway: by sequence model
Step 3 of 4: 3-isopropylmalate dehydrogenase, gene leuB (CE1383), UniProt Q8FPV5, EC 1.1.1.85
  (2R,3S)-3-isopropylmalate + NAD(+) = 4-methyl-2-oxopentanoate + CO2 + NADH [RHEA:32271]
  Cofactors: Mg(2+), Mn(2+)
  Location: Cytoplasm
  Evidence for the pathway: by sequence model

Pathway: L-leucine biosynthesis (amino-acid biosynthesis) in Corynebacterium efficiens (strain DSM 44549 / YS-314 / AJ 12310 / JCM 11189 / NBRC 100395).
